Reaction: NADH + H(+) + noscapine = narcotine hemiacetal + NAD(+)
Mass and charge balanced.
Compounds:
- NADH (MNXM10; chebi:57945), C21H27N7O14P2, charge -2, SMILES NC(=O)C1=CN([C@@H]2O[C@H](COP(=O)([O-])OP(=O)([O-])OC[C@H]3O[C@@H](N4C=NC5=C4N=CN=C5N)[C@H](O)[C@@H]3O)[C@@H](O)[C@H]2O)C=CC1
- H(+) (MNXM1; mnx:PROTON), H, charge 1, SMILES [H+]
- noscapine (MNXM41512; chebi:73237), C22H23NO7, charge 0, SMILES COC1=CC=C2C(=C1OC)C(=O)O[C@@H]2[C@H]1C2=C(OC)C3=C(C=C2CCN1C)OCO3
- narcotine hemiacetal (MNXM114535; chebi:141667), C22H25NO7, charge 0, SMILES COC1=CC=C2C(=C1OC)C(O)O[C@@H]2[C@H]1C2=C(OC)C3=C(C=C2CCN1C)OCO3
- NAD(+) (MNXM8; chebi:57540), C21H26N7O14P2, charge -1, SMILES NC(=O)C1=CC=C[N+]([C@@H]2O[C@H](COP(=O)([O-])OP(=O)([O-])OC[C@H]3O[C@@H](N4C=NC5=C4N=CN=C5N)[C@H](O)[C@@H]3O)[C@@H](O)[C@H]2O)=C1

The same reaction in each source database:
- KEGG: Narcotine hemiacetal + NAD+ <=> alpha-Narcotine + NADH + H+
- MetaCyc: narcotine hemiacetal + NAD+ => noscapine + NADH + H+
- Rhea: narcotine hemiacetal + NAD(+) = noscapine + NADH + H(+)
- ModelSEED: NAD + narcotine hemiacetal = NADH + Noscapine

Names: narcotine hemiacetal:NAD+ 1-oxidoreductase; noscapine synthase
EC numbers: 1.1.1.415 (noscapine synthase); 1.1.1.ee
Source identifiers: KEGG R10020, MetaCyc RXN-13812, Rhea 57404, ModelSEED rxn41067
MetaNetX MNXR118321
